A lipid-related gene of Mus musculus (LIPID MAPS Proteome Database).

EC Number: 2.3.1.21
Catalytic Activity: Palmitoyl-CoA + L-carnitine = CoA + L- palmitoylcarnitine.
Similarity: Belongs to the carnitine/choline acetyltransferase family. {ECO:0000305}.
Subcellular Location: Mitochondrion inner membrane {ECO:0000250}; Peripheral membrane protein {ECO:0000250}; Matrix side {ECO:0000250}.
KEGG pathways: Fatty acid degradation; PPAR signaling pathway
GO function: carnitine O-palmitoyltransferase activity (IEA)
GO process: fatty acid metabolic process (IEA); transport (IEA)
GO component: mitochondrial inner membrane (IEA); mitochondrion (IDA); nucleolus (IEA)
Domains: Acyltransferase ChoActase/COT/CPT

Name of this entry: Cpt2, carnitine palmitoyltransferase 2 (Mus musculus).